# STAT3 gain-of-function mutation
KEGG variant 6774v2, Homo sapiens
Type: Gain of function
Gene: STAT3  signal transducer and activator of transcription 3

Variations:
mutations; OmimVar: 102582

Networks:
JAK-STAT signaling (nt06518)

Diseases:
Infantile-onset multisystem autoimmune disease (H02540)

References:
Luo Y et al. JAK-STAT signaling in human disease: From genetic syndromes to clinical inhibition. J Allergy Clin Immunol 148:911-925 (2021) doi:10.1016/j.jaci.2021.08.004
Milner JD et al. Early-onset lymphoproliferation and autoimmunity caused by germline STAT3 gain-of-function mutations. Blood 125:591-9 (2015) doi:10.1182/blood-2014-09-602763
